Pathway figure: Extracellular release of superoxide by NMDA-induced NADPH oxidase activation
Paper: Superoxide and Non-ionotropic Signaling in Neuronal Excitotoxicity. Jiejie Wang, et al. Front Neurosci. 2020;4:861. PMC7497801, FIGURE 2
Automatic matches of the figure's words to Homo sapiens gene names (unchecked): SOD2, SOD1, SOD3, PLP2, PIK3CA, PIK3CG, PIK3R3, PIK3R4, PIK3CB, PIK3CD, PIK3R5, PIK3R6, PRKCA, PRKCE, PRKCG, PRKCH, PRKCQ, PRKCB, PRKCD, PRKCI, PRKCZ, PRKD3

Caption: Extracellular release of superoxide by NMDA-induced NADPH oxidase activation. (A) Superoxide release from mitochondria will first encounter intracellular constituents of the cell in which it is enclosed, and can reach the extracellular space only be eluding cytosolic superoxide dismutase and crossing the lipid plasma membrane. By contrast, NADPH oxidase releases superoxide directly into the cytosol, where it can more readily interact with neighboring cells. (B) Cell-to-cell transmission of oxidative stress in neuronal cultures in which only a small subset of neurons (labeled green) contain functional NADPH oxidase. Application of NMDA to these cultures induces oxidative stress in neighboring neurons, as detected by the lipid peroxidation marker 4-hydroxynonenal (red). Cell nuclei are counterstained with DAPI (blue). Reprinted from . (C) Known steps in the signaling pathway linking NADPH oxidase to NMDAr activation. Reprinted from .
